# TMEM37
Organism: Homo sapiens
Identifier: Q8WXS4
Protein name: Voltage-dependent calcium channel gamma-like subunit

Regulation collected from pathway and interaction resources:
- HIF1A (Hypoxia-inducible factor 1-alpha) regulates transcription of TMEM37 [HTRIdb; PMID 19828020]
- Binding partners, no direction known: ATRIP [KEGG]; BCL6 [KEGG]; CCND1 [KEGG]; CKLF [KEGG]; JAG1 [KEGG]; KITLG [KEGG]; KLF4 [KEGG]; KLF5 [KEGG]; NOTCH2 [KEGG]; RASD1 [KEGG]; STAT5A [KEGG]; TNFSF11 [KEGG]; WNT1 [KEGG]; WNT4 [KEGG]

Intercellular roles and location: cell surface, intracellular, ion channel, transmembrane, transporter